Pathway figure: The Sprouty-mediated regulation of cell proliferation, differentiation, and survival irrespective of the Sprouty isoform and cell type
Paper: The developing story of Sprouty and cancer. Samar Masoumi-Moghaddam, et al. Cancer Metastasis Rev. 2014;33(2-3):695-720. PMC4113681, F2
Candidate Homo sapiens genes, from OCR of the figure and alias matching: CBL, GAB1, CRK, TESK1, PTEN, GSK3B, BAD, TP53, GRB2, MYC

Caption: Schematic illustration of the Sprouty-mediated regulation of cell proliferation, differentiation, and survival irrespective of the Sprouty isoform and cell type. Sprouty activity is resulted from or regulated through interaction with a number of players. This interaction impacts functionality of ERK and other signaling pathways. Sprouty binds c-Cbl and CIN85 and sequestrate c-Cbl to augment and prolong RTK signaling by inhibiting receptor endocytosis. This mechanism has been implicated in cell differentiation. E3 ubiquitin ligase c-Cbl, on the other hand, binds and induces degradation of Sprouty to restrict ERK activation. Sprouty has also been shown to interact with different phosphatases. It increases active contents of PTEN to mediate antiproliferative actions by inhibiting Akt activation. PTEN is also phosphorylated and accumulated in the nucleus in response to the Sprouty deficiency to induce p53-mediated growth arrest independently of its phosphatase activity. It is likely that the proto-oncogenic potential of NEDD4 is resulted in part from its ability to ubiquitinate both Sprouty and PTEN, resulting in unchecked activation of Akt. Sprouty also increases PTP1B content. However, there is no evidence of direct interaction between Sprouty and PTP1B in RTK dephosphorylation. Phosphatases PP2A and SHP2 differentially regulate the Sprouty activity. Although PP2A potentiates Sprouty binding to Grb2 and thus positively regulates Sprouty by serine dephosphorylation, SHP2 promotes dissociation of Sprouty from Grb2 through tyrosine dephosphorylation and checks Sprouty inhibition of ERK. Moreover, interaction between Sprouty and kinases yields different outcomes. DYRK1A is considered a negative regulator of the Sprouty activity by threonine phosphorylation. TESK1 interferes with Sprouty/Grb2 interaction as well as with Sprouty serine dephosphorylation by PP2A, thereby attenuating Sprouty functioning. Sprouty isoforms also exhibit differential cooperativity with Cav-1 to repress growth factor activation of ERK. At low cell density, however, Cav-1 inhibits the Sprouty function. Sprouty is a general inhibitor of PLC-dependent signaling and inhibits various PKC upstream and downstream signals, including PIP2 hydrolysis. Sprouty is an interacting partner of the Gα o/GRIN pathway. GRIN modulates Sprouty repression of ERK by binding and sequestering Sprouty. Activated Gαo, on the other hand, promotes inhibition of ERK via interacting with GRIN and releasing Sprouty. Finally, interaction among the Sprouty isoforms is a mechanism through which oligomers with more potent activity can form. Cav Caveolin-1; c-Cbl canonical Casitas B-lineage lymphoma; CIN85 Cbl-interacting protein of 85 kDa; DYRK1A dual-specificity tyrosine-phosphorylated and -regulated kinase 1A; Gα o G protein αo; GRIN G protein-regulated inducer of neurite outgrowth; miR-21 microRNA 21; Mnk1 MAPK-interacting kinase 1; NEDD4 neural precursor cell expressed, developmentally down-regulated 4; PAPC paraxial protocadherin; PIP2 phosphatidylinositol-4,5-bisphosphate; PKC Protein kinase C; PLC phospholipase C; PP2A protein phosphatase 2A; PTEN phosphatase and tensin homolog; PTP1B protein tyrosine phosphatase 1B; RTK receptor tyrosine kinase; SHP2 Src homology-2 containing phosphotyrosine phosphatase; Siah2 Seven in Absentia homolog 2; TESK1 testicular protein kinase 1; HCD high cell density; LCD low cell density. In this figure, C- and N-terminus of the Sprouty molecule symbol are shown in white and blue, respectively. Red lines indicate the Sprouty effect, with dashed lines representing indirect influence. Question marks refer to postulated, but not proven, interactions
